One subsystem of iEC042_1314, a genome-scale metabolic model of Escherichia coli 042: 1 reaction and 1 gene.

1. Deoxyadenylate kinase, EC 2.7.4.11, 2.7.4.13, 2.7.4.3
   ATP + DAMP <-> ADP + DADP  (cytosol)
   Genes: adk
   Rhea 23100, 23103; KEGG R01547; MetaNetX MNXR96117

Subsystem: purine metabolism